MIBiG BGC0002156: 1,3,6,8-tetrahydroxynaphthalene

Organism: Fulvia fulva CBS 131901 (NCBI taxon 1156157)
Biosynthetic class: PKS
Locus: JH932188.1, positions 192236-218741. Evidence linking the locus to the compound: Knock-out studies; Heterologous expression
Annotation: completeness unknown, quality questionable, entry retired (Missing gene annotations).

Compounds
- 1,3,6,8-tetrahydroxynaphthalene

References: PMID 30596695, doi:10.1371/journal.pone.0209600